5-HT2C receptor signaling
Modulation of the Serotonergic Receptosome in the Treatment of Anxiety and Depression: A Narrative Review of the Experimental Evidence. Gustavo R. Villas-Boas, et al. Pharmaceuticals (Basel). 2021 Feb;14(2):148. PMC7918669, Figure 7

5-HT2C receptor signaling. After activation of the 5-HT2C receptor by 5-HT, the Gαq/11 protein is activated and subsequently stimulates phospholipase C (PLC) activity. PLC catalyzes the hydrolysis of phosphatidylinositol-4,5-bisphosphate into inositol 1,4,5-triphosphate (IP3) and diacylglycerol (DAG). IP3 diffuses through the cytoplasm and stimulates the release of calcium (Ca2+) from the endoplasmic reticulum and DAG activates protein kinase C (PKC), leading to the phosphorylation of various cellular substrates, which in turn activate several intracellular biochemical cascades. The activation of the 5-HT2C receptor can also stimulate the activity of enzyme phospholipase A2 (PLA2), which is responsible for the synthesis of arachidonic acid (causing its release in the intracellular space). The “atypical” coupling represented by the orange circle demonstrates that through the coupling of the Gα12/13 protein, the activation of the 5-HT2C receptor stimulates phospholipase D (PLD), whose activity converges to PKC activation, which subsequently activates extracellular signal-regulated kinases 1 and 2 (ERK1/2). Another ERK activation pathway is provided through Gαi/0, which induces the phosphatidylinositol-3-kinase (PI3K)/protein kinase B (AKT)/glycogen synthase kinase-3β (GSK-3β) cascade. Finally, this signal transduction system controls genetic transcription []. The β-Arrestin protein interacts with 5-HT2C receptors and creates a steric impediment that blocks the coupling of heterotrimeric G proteins to the receptor, preventing the activation of Gα proteins.
